Function of bacterial actin nucleators during infection
Bacterial nucleators: actin' on actin. Joana N. Bugalhão, et al. Pathog Dis. 2015 Dec;73(9):ftv078. PMC4626583, F3

Function of bacterial actin nucleators during infection. (A) Vibrio VopF, VopN and VopL contribute to the disruption of intestinal epithelial integrity by inducing the formation of aberrant protrusions, filopodia and altering tight junctions. VopF further contribute to cell alterations by inhibiting apoptosis and arresting the cell cycle, by relieving the inhibition of NF-kB regulated genes—a function also exerted by VopN by an unknown mechanism. (B) Chlamydia Tarp contributes to host cell invasion by rapidly nucleating actin filaments, and indirectly by triggering the Rac signalling cascade that leads to activation of the Arp2/3 complex. Phosphorylated Tarp also has a role in mediating host cell survival by binding the eukaryotic SHC-1 adaptor protein. (C) BimA nucleates actin filaments from the Burkholderia cell pole allowing bacterial motility in the cytosol and host cell fusion. Burkholderia thailandensis BimA also recruits and activates the Arp2/3 complex, leading to the formation of curved actin tails. (D) Rickettsia Sca2 promotes invasion of the host cell by mediating adhesion to an unknown receptor and inducing actin remodelling. After uptake and escape into the cytosol, Sca2 induces the formation of actin comet tails from the bacterial cell pole, thus allowing intracellular movement and spread to neighbouring cells. (E) Salmonella SipC is part of the T3SS translocon complex and is thought to nucleate actin filaments to facilitate invasion. Additionally, SipC is involved in the recruitment of exocytic vesicles to the site of entry, presumably to provide membrane to the invasion process. SipC might also contribute to the maturation of the SCVs by recruiting Golgi-derived vesicles enriched in LAMP1. (F) Legionella VipA interferes with eukaryotic vesicle trafficking in the MVB pathway and associates with early endosomes during macrophage infection, possibly contributing to the avoidance by the LCV of the endocytic machinery.

Automatic matches of the figure's words to Homo sapiens gene names (unchecked): TARP, PPIG, COMMD1, SHC1
